Compound: Maesopsin
KEGG compound C22553

Properties
* Formula: C15H12O6
* Exact mass: 288.0634
* Mol weight: 288.25

Reactions
* Dihydrokaempferol <=> Maesopsin (R13084)
* Maesopsin <=> 4-Hydroxyphenylacetate + Phloroglucinol (R13086)

Pathways
* Degradation of flavonoids (map00946)
* Metabolic pathways (map01100)

Cross-references
* CAS: 5989-16-2
* PubChem: 497619912
